Proposed molecular mechanisms underlying the effect of rhTrx on ox-LDL-induced foam cell formation and apoptosis in RAW264.7 cells
Recombinant Human Thioredoxin-1 Protects Macrophages from Oxidized Low-Density Lipoprotein-Induced Foam Cell Formation and Cell Apoptosis. Hui Zhang, et al. Biomol Ther (Seoul). 2018 Mar;26(2):121-129. PMC5839490, F7

Proposed molecular mechanisms underlying the effect of rhTrx on ox-LDL-induced foam cell formation and apoptosis in RAW264.7 cells. The uptake of ox-LDL initiates a downstream signal cascade. It promotes ROS overproduction and p38 MAPK phosphorylation. The activation of p38 MAPK signaling could up-regulate Bax expression and down-regulate Bcl-2 and activated caspase-3 expression, which play critical roles in macrophage apoptosis. Moreover, p38 MAPK phosphorylation could up-regulate the expression of LOX-1, a scavenger receptor for ox-LDL, stimulate ox-LDL uptake and promote foam cell formation. RhTrx reduces the production of ROS and suppresses the activation of p38 MAPK induced by ox-LDL, restoring the related pathway and consequently suppressing foam cell formation and apoptosis.

Automatic matches of the figure's words to Homo sapiens gene names (unchecked): CASP2, KMT2A, CASP8, CASP9, MAPK11, CASP3, CASP4, CASP1, BCL2, MAPK13, MAPK12, MAPK14, MAPK10, CASP7, MAPK3, CASP5, CASP6, MAPK1, CASP12, MAPK8, CASP10, CASP14, MAPK9
